SDHA (Homo sapiens): relations recorded in Recon X
Pathway Commons derived these pairs by rule from the database's reactions. Any PMIDs belong to those reactions, and may not test the pair.

SDHA catalyses a step that follows the step catalysed by ACADL [PMID 1047780, 6945861, 8973539, 9469587, 9819701, 10407780 and 2 more]; ACADM [PMID 1047780, 6945861, 8973539, 9469587, 9819701, 10407780 and 1 more]; ACADSB [PMID 1047780, 6945861, 8973539, 9469587, 9819701, 10407780 and 1 more]; ACOX1 [PMID 1047780, 6945861, 8973539, 10407780, 11135616, 11356167]; ETFA [PMID 3170610, 6945861, 7601336]; ETFB [PMID 3170610, 6945861, 7601336]; FASN [PMID 4424886, 4441366, 5099217, 6945861, 8329439, 10585886 and 3 more]; FDFT1 [PMID 656447, 3190233, 6945861, 7616245, 7814412]; FH [PMID 6945861, 16774737, 17111171, 17111172]; LDHA [PMID 4066712, 6945861, 7814412]; LDHAL6B [PMID 4066712, 6945861, 7814412]; LDHB [PMID 4066712, 6945861, 7814412]; OXCT1 [PMID 6945861, 8682198, 8751852, 10964512, 11756565, 14249115 and 11 more]; OXCT2 [PMID 6945861, 8682198, 8751852, 10964512, 11756565, 14249115 and 11 more]; SLC25A10 [PMID 3587497, 4441366, 6945861, 14598172]; SLC6A12 [PMID 7646513, 10505788, 12719981]; SUCLA2 [PMID 6945861, 8682198, 9765290, 9765291, 10727444, 13181903 and 16 more]; SUCLG1 [PMID 6945861, 8682198, 9765290, 9765291, 10727444, 13181903 and 17 more]; SUCLG2 [PMID 6945861, 8682198, 9765290, 9765291, 10727444, 13181903 and 16 more]; UROD [PMID 4424886, 4441366, 5099217, 6945861, 8329439, 10585886 and 1 more].
SDHA catalyses a step that precedes the step catalysed by ABCD1 [PMID 6945861, 14598172]; ACAA2 [PMID 6945861, 20195903, 20490924]; ACAD10 [PMID 2565344, 3035565, 6945861, 7698750, 8276399, 12359132 and 2 more]; ACAD11 [PMID 2565344, 3035565, 6945861, 7698750, 8276399, 12359132 and 2 more]; ACAD8 [PMID 2565344, 3035565, 6945861, 7698750, 8276399, 11013134 and 3 more]; ACAD9 [PMID 2565344, 3035565, 6945861, 7698750, 8276399, 12359132 and 2 more]; ACADL [PMID 1047780, 6945861, 8973539, 9469587, 9819701, 10407780 and 2 more]; ACADM [PMID 1047780, 1730577, 1912723, 2565344, 3035565, 6945861 and 15 more]; ACADS [PMID 2565344, 3035565, 6945861, 7698750, 8276399, 12359132 and 4 more]; ACADSB [PMID 1047780, 2565344, 3035565, 6945861, 7698750, 8276399 and 9 more]; ACADVL [PMID 6945861, 9510849, 11427448, 11751554, 20195903, 20490924 and 1 more]; ACOX1 [PMID 1047780, 6945861, 8973539, 10407780, 11135616, 11356167]; BHMT [PMID 7646513, 9281325, 10505788]; BHMT2 [PMID 7646513, 9281325, 10505788]; CHDH [PMID 6945861, 15321791]; DMGDH [PMID 1123190, 6945861, 10767172]; ECHS1 [PMID 1730577, 1912723, 6945861, 7318031, 20195903, 20490924]; FASN [PMID 4424886, 4441366, 5099217, 6945861, 8329439, 10585886 and 3 more]; FDFT1 [PMID 656447, 3190233, 6945861, 7616245, 7814412]; FH [PMID 6945861, 8200987, 8682198, 14249115, 14946179, 15652751 and 15 more]; GCDH [PMID 6945861]; GPD2 [PMID 6945861, 8549872, 11385633]; HADH [PMID 6945861, 20195903, 20490924]; HADHB [PMID 6945861, 20195903, 20490924]; IVD [PMID 6945861, 9214289].
SDHA catalyses a step that precedes the step catalysed by LDHA [PMID 4066712, 6945861, 7814412]; LDHAL6B [PMID 4066712, 6945861, 7814412]; LDHB [PMID 4066712, 6945861, 7814412]; OXCT1 [PMID 6945861, 10964512, 11756565]; OXCT2 [PMID 6945861, 10964512, 11756565]; PIPOX [PMID 6945861, 10444331]; PRODH [PMID 6945861, 10192398]; SARDH [PMID 6945861, 10444331]; SLC25A10 [PMID 3587497, 4441366, 6945861, 14598172]; SLC6A12 [PMID 7646513, 10505788, 12719981]; SUCLA2 [PMID 6945861, 9765291]; SUCLG1 [PMID 6945861, 9765291]; SUCLG2 [PMID 6945861, 9765291]; UROD [PMID 4424886, 4441366, 5099217, 6945861, 8329439, 10585886 and 1 more].
SDHA controls consumption of FAD [PMID 6945861]; betaine aldehyde [PMID 7646513, 10505788]; fumarate(2-) [PMID 6945861]; glycine betaine [PMID 7646513, 10505788]; succinate(2-) [PMID 6945861, 8682198, 14249115, 14946179, 15652751, 15987702 and 8 more].
SDHA controls production of FAD [PMID 6945861]; betaine aldehyde [PMID 7646513, 10505788]; fumarate(2-) [PMID 6945861, 8682198, 14249115, 14946179, 15652751, 15987702 and 8 more]; glycine betaine [PMID 7646513, 10505788]; succinate(2-) [PMID 6945861].
SDHA is in a complex with SDHB [PMID 11803021, 14681455, 30030361]; SDHC [PMID 11803021, 14681455, 30030361]; SDHD [PMID 11803021, 14681455, 30030361].